Curated chemical-gene interactions, Comparative Toxicogenomics Database (part 1 of 5)
Organism: Danio rerio

The compound results in decreased expression of mRNA:
- a1cf, a2m2a, a2m2c, a2m2d, a2m2h, aadac, aanat1, aass, lmtkb, abca1a, abca1b, abca2, abca4a, abcb8, abcc1, abcc13, abcc4, abcc6a, abcc6b.2, abcc9, abcd3b, abcf2a, abch1, abhd11, abhd14a, abhd14b, abhd15a, abhd17ab, abhd17b, abhd2b, abhd8b, abi3a, abitram, abl2, ablim1a, ablim2, ablim3, abraa, abtb2a, acaca, acacb, acad11, acadl, acads, acana, acap1, acap2a, acap2b, acbd3, acbd6, ace, ache, acin1b, ackr4b, ackr5, aclyb, aco1, aco2, acot11b, acot12, acot14, acot18, acot9.1, acot9.2, acox3, acp5b, acp6, acsbg2, acsf2, acsf3, acsl1b, acsl3a, acsl4a, acss1, acss2, acss2l, acta1a, actb1, actc1b, actmap, actn2b, actn3a, actn3b, actn4, actr2b, acvr1ba, acvr1bb, acvr1l, acvr2aa, acvr2bb, acvrl1, acyp2, adam15, adam19b, adam23a, adam8b, adam9a, adamts1, adamts12, adamts13, adamts14, adamts15a, adamts16, adamts18, adamts2a, adamts3, adamts6, adamts8a, adamtsl4, adamtsl5, adar, adarb1a, adck2, adck5, adcy1b, adcy2a, adcy5, adcy6b, adcy8, ADCY9, adcyap1a, adcyap1r1a, adcyap1r1b, add1, add2, add3a, adgb, adgra2, adgrf8, adgrg1, adgrg2a, adgrl2a, adgrl3.1, adh8b, adipoqa, adipor2, adisspa, admb, adnp2b, adnpa, adnpb, adoa, adob, adora1b, adpgk, adprm, adra1ba, adra2c, adrb1, adrb2a (PMID 39786591)
- adrb2b, adss2, afap1, afap1l1a, afdna, aff3, aff4, afg3l2, agap1, agbl1, agbl4, agfg1a, agfg1b, agla, ago3b, agpat3, agpat5, agpat9l, ahctf1, ahcyl2b, ahi1, ahr1b, ahr2, aifm3, aifm4, aip, aipl1, ak3, ak4, ak7b, akap10, akap13b, akr1b1.2, akt2, akt3b, aktip, aldh2.1, aldh3a2a, aldh3a2b, aldh4a1, aldh5a1, alg10, alg3, alg5, alg9, alk, ltk, alkbh5, alkbh8, alox12, alox5a, alox5b.3, alx4b, ambra1a, ambra1b, amer1, amigo1, ammecr1, amot, amotl2a, ampd1, ampd2b, ampd3a, ampd3b, amph, amt, anapc7, angel1, angpt1, angpt2b, angpt4, angptl2a, ank1b, ank2b, ank3a, ankar, ankdd1a, ankfy1, ankhd1, ankk1, ankle2, ankmy2a, ankrd13a, ankrd16, ankrd1a, ankrd27, ankrd33ba, ankrd37, ankrd44, ankrd46a, ankrd6b, ankrd9, anks1b, anln2, ano10b, ano1a, ano2b, ano5a, ano5b, ano6, ano8b, anp32e, antxr1d, aoc2, ap1ar, ap1b1, ap1g1, ap1m3, ap2a1, ap2s1, ap3b2, ap3m2, apba1a, apba2a, apbb2a, apbb2b, apc, apex1, api5, aplnrb, aplp1, aplp2, apoa1b, apoa4b.1, apoba, apobb.1, apoc1, apoc2, apold1b, appa, appb, appbp2, appl2, aqp7, aqp9b, ar, araf, arap2, arap3, arb2a, arcn1b, arf1, arf2a, arf4a, arfgap2, arfgef1, arfgef2, arg1, arhgap1, arhgap10, arhgap12a (PMID 39786591)
- arhgap12b, arhgap17a, arhgap21a, arhgap21b, arhgap22a, arhgap22b, arhgap27l, arhgap29a, arhgap29b, arhgap32a, arhgap32b, arhgap35a, arhgap36, arhgap39, arhgap44a, arhgap44b, arhgap46a, arhgap4b, arhgap5, arhgef1, arhgef10, arhgef10la, arhgef10lb, arhgef15b, arhgef17, arhgef18b, arhgef25a, arhgef28a, arhgef2a, arhgef2b, arhgef3, arhgef37, arhgef39, arhgef4, arhgef49, arhgef6, arhgef9a, arhgef9b, arid1aa, arid1ab, arid2, arid3a, arid3b, arid3c, arid5b, ark2cb, arl10, arl13a, arl13b, arl14, arl15b, arl16, arl4ab, arl4ca, arl5c, arl6, arl6ip1, arl8a, arl8bb, armc1, armc10, armc2, armc3, arnt, arpc5a, arpp21, arrdc1a, arrdc2, arrdc3a, arsa, arsib, arsj, arvcfb, arxb, asah1a, asah1b, asap1a, asap1b, asap3, asb13b, asb7, ascc2, ascc3, ascl1a, asgr1a, ash1l, asic1a, asic1b, asic2, asmtl, aspa, asphd2, asrgl1, asxl1, asxl2, atad1a, atad1b, atad2b, atad5b, atat1, tat, atf2, atf3, atf7a, atf7b, atf7ip, atg10, atg13, atg2a, atg3, atg4a, atg4b, atg4c, atg4da, atg9a, atg9b, atmin, atn1, atoh7, atosa, atp10d, atp11a, atp11b, atp11c, atp8b1, atp13a2, atp1a3a, atp1b3b, atp2a1, atp2b1a, atp2b3a, atp2b4, atp2c1, mt-atp6, atp6ap1la, atp6v1ab, atp7a, mt-atp8, atp8b3, atpsckmt, atraid, atrnl1b, atrx, atxn10, atxn3, atxn7l3b, auts2a, avl9, avpr1aa, avpr2ab, avpr2b.1, axin1 (PMID 39786591)
- axin2, axl, b3galt8, b3gat3, b3gnt2l, b3gnt3.4, b3gnt5a, b3gnt7l, b4galnt1a, b4galnt1b, b4galnt3b, b4galt1l, b4galt4, b4galt6, b4galt7, b4gat1, baalcb, bach1b, bach2b, badb, bag3, bag4, bag6, bahcc1a, bahcc1b, baiap2l2a, baiap3, banp, bard1, barhl2, barx2, baz1b, baz2a, baz2ba, bbox1, bbs1, bbs5, bbs7, bcar1, bcar3, bcas3, bcdin3d, bckdk, bcl10, bcl11aa, bcl11ab, bcl11ba, bcl11bb, bcl2l1, bcl2l16, bcl6aa, bcl7a, bcl7bb, bcl9, bcl9l, bco1, bcor, bcorl1, bcr, bdh1, bean1, becn1, bend3, bend7, bet1, bhlhe40, bhlhe41, bicc1a, bicd1a, bicdl2l, bicra, bida, bif1.1, bin3, blf, blk, blm, blnk, bltp3a, bltp3b, bmf2, bmp1b, bmp2k, bmp3, bmp4, bmp7b, bmp8a, bmpr1aa, bmpr1ab, bmpr1ba, bmpr2a, bmpr2b, bms1, bnc2, bnip1b, bnip2, bnip3, bnip3la, bnip3lb, boka, borcs6, bpifcl, bpnt1, bpnt2, bptf, braf, brca2, brd1b, brd4, brinp1, brinp2, brms1, brms1lb, brox, brpf3a, brpf3b, brsk1b, brsk2a, brsk2b, brwd3, bscl2, bsg, bsk146, bsx, btaf1, abtb3a, abtb3b, btbd2b, btbd3a, btbd6b, btbd8, btbd9, btg1, btr01, btr02, btr07, btr12, btr18, btr23, btr25, btr33, bub1ba, bzw1a, miso1, c1galt1c1, c1galt1lb, c1qa, c1ql1l2, c1ql3b, c1ql4b (PMID 39786591)
- c1ql4l, c1qtnf6a, c2cd2, c2cd2l, c2cd3, c2cd5, c3a.1, c3a.3, c3a.6, c3b.2, c4, c8b, c9, ca16b, ca4a, ca5a, ca8, cab39, cab39l, cab39l1, cabin1, cables1, cables2a, cabp2b, cachd1, cacna1aa, cacna1eb, cacna1g, cacna1ha, cacna1sa, cacna1sb, cacna2d2b, cacna2d3, cacnb1, cacnb2b, cacng1a, cacng8b, cadm1a, cadm3, cadpsb, calcoco2, calcrla, calm1a, calm2a, calm2b, calm3b, calml4a, caln2, caly, camk2b1, camk2d1, camk2d2, camk2g2, camk2n2a, camkk1a, camkmt, camsap1b, camsap2a, camta1a, camta1b, cand1, cant1b, capn15, capn5a, capsla, carm1l, carmil3, carnmt1, cart4, casd1, CASKIN2, casp10, casp17, casp2, casp3a, casp6a, casp6b.1, casp8ap2, cass4, cast, castor2, casz1, cavin2a, cavin4b, cax2, cbfa2t2, cbfa2t3, cbl, cblb, cblc, cbln4, cbsa, cbx1a, cbx4, cbx5, cbx6a, cbx8b, cby1, cc2d1a, cc2d2a, ccar1, ccar2, ccdc102a, drc7, ccdc136b, ccdc142, ccdc149b, ccdc157, ccdc166, ccdc18, ccdc186, ccdc187, ccdc28a, ccdc30, ccdc3b, ccdc43, ccdc47, ccdc62, ccdc69, ccdc6b, ccdc71, ccdc85al, ccdc85cb, ccdc88c, ccl19b, ccm2, ccn1l1, ccnd2a, ccnd2b, ccne1, ccne2, ccnl1a, ccnl1b, ccno, ccnt1, ccr6a, ccs, ccsapa, ccsapb, ccser1, ccser2a, cd151l, cd164, cd34, cd59a, cd68, cd81a, cd82a, cd82b, cd99l2, cdc14ab (PMID 39786591)
- cdc14b, cdc27, cdc34a, cdc34b, cdc42, cdc42bpab, cdc42bpb, cdc42ep1a, cdc42ep3, cdc42ep4a, cdc42ep4b, cdc42l, cdc42l2, cdc42se1, cdca4, cdcp2, cdh1, cdh10a, cdh11, cdh15, cdh2, cdh24a, cdh26.1, cdh27, cdh5, cdh6, cdip1, cdipt, cdk16, cdk20, cdk2ap2, cdk5r1a, cdk5r1b, cdk5rap1, cdk5rap2, cdk9, cdkl1, cdkl5, cdkn1ba, cdkn1bb, cdkn1cb, cdkn2aip, cdon, cds1, cdx1a, cdx4, cdyl, celf1, celf3a, celf3b, celsr1a, celsr1b, celsr3, cenatac, cenpe, cenpt, cep126, cep128, cep170aa, cep170ab, cep192, cep55l, cep68, cep85, cers1, cers2a, cers3a, cers3b, ces3, cetn2, cetp, cfap119, cfap126, cfap157, cfap206, cfap43, cfap53, cfap74, cfap90, cfap96, cfap97, cfh, cfhl4, cfp, cftr, cgna, cgnb, cgnl1, cgref1, cgrrf1, chac2, chad, chadla, chadlb, chaf1b, chchd4b, chd1, chd1l, chd4a, chd7, chd8, chd9, chdh, chek1, chfr, chic2, chid1, chkb, chl1b, chm, chmp2a, chmp2bb, chmp4ba, chmp4c, chordc1b, chp1, chp2, chpfa, chrm2b, chrm3a, chrna2b, chrna6, chrnb2, chrnb3b, chrnb5a, chrnb5b, chrne, chs1, chst10, chst11, chst12a, chst2b, chst3a, chst3b, chst6, chst7, chtopa, chuk, ciarta, cib2, cica, cicb, cideb, cimip5, cipca, cirbpa, cirbpb, cisd2, cita, citb (PMID 39786591)
- cited2, cited4a, ckap2l, clasp2, clcn1b, clcn2b, clcn5a, clcn5b, clcn6, clcn7, cldn11b, cldn15a, cldn2, cldn23.2, cldn26, cldn5a, cldn7b, cldnd1b, cldne, cldnf, cldnj, cldnk, clec14a, clec16a, clic1, clic2, clic3, clic5a, clint1a, clint1b, clip1a, clip3, clmna, clmnb, cln5, clockb, clpb, clpxb, clstn1, clstn2a, clstn3, cltb, cltca, cltcb, cluha, cmah, cmn, cmtm6, cmtr2, cnbpa, cnga2b, cnga3a, cnih1, cnksr3, cnn2, cnnm1, cnnm2a, cnnm2b, cnnm3, cnot1, cnot2, cnot3a, cnot6a, cnot6b, cnppd1, cnr1, cnrip1a, cntf, cntfr, cntn2, cntnap2b, cntnap5b, cntnap5l, coa3b, cobll1a, cog2, cog4, cog7, cog8, col11a1a, col11a2, col12a1a, col12a1b, col16a1, col17a1b, col19a1, col1a1a, col23a1b, col2a1a, col4a3, col5a2a, col6a1, col6a4a, col7a1, col8a2, col9a2, col9a3, colgalt1b, colgalt2b, colq, comtb, cop1, copb1, copg2, copz2, coq10a, coq8aa, coq8ab, coq8b, coro1b, coro1ca, coro1cb, coro2aa, coro2ba, mt-co1, mt-co2, mt-co3, cox5bb, cpa6, cpap, cpb2, cpda, cpeb4a, cplx3b, cpox, cpped1, cpt1aa, cpt1ab, cpt2, cpxm1b, cpz, crabp1a, cracr2aa, cracr2b, cramp1, cratb, crb1, crb3a, crbn, creb3l1, creb3l2, creb3l3b, creb3l3l, creb5a, crebbpb, crebzf, creld1a, cremb, crestin, crfb1 (PMID 39786591)
- crfb15, CRFB16, crfb2, crfb4, crhr1, crip2, cript, crispld1b, crkl, crlf3, crmp1, crocc2, crot, crtc2, crx, cry1b, cry2, cry4, cry5, crybg1a, crybg1b, crybg2, cs, csad, csf3a, csf3r, csgalnact2, csnk1da, csnk1db, csnk1g1, csnk1g2b, csnk2a1, csnk2a2a, cspp1a, csrnp1a, csrnp1b, csrp1b, ctbp1l, ctbp2a, ctbs, ctcf, ctdnep1b, ctdsp1, ctdsp2, ctdspla, ctnna2, ctnnal1, ctnnb1, ctnnbip1, ctnnd1, ctnnd2b, ctsla, ctso, cttnbp2nla, cttnbp2nlb, cuedc1b, cul1a, cul2, cul3a, cul3b, cul4b, cul5a, cul5b, cwc27, cxadr, cxcl12b, cxcl20, cxxc4, cxxc5b, cyb561d1, cyb5d2, cyb5r1, cyb5r2, cyfip1, cyfip2, cygb1, cyldl, cyp1c1, cyp1d1, cyp26b1, cyp26c1, cyp27a2, cyp27b1, cyp27c1, cyp2ad6, cyp2k16, cyp2p8, cyp2r1, cyp2u1, cyp2v1, cyp2y3, cyp39a1, cyp3c4, cyp46a1.5, cyp4v2a, cyp7a1b, mt-cyb, cyth2, cyth3a, cyth3b, d2hgdh, daam1a, daam1b, daam2, dab2ipa, dab2ipb, dacha, dachb, dachc, dachd, dact1, dag1, dagla, dalrd3, dao.1, dapk1, dapk2a, dapk3, dapp1, dbf4, dbf4b, dbn1, dbnla, dbnlb, dbpb, dbx1a, dcaf11, dcaf6, dcaf7, dcaf8, dcbld2, dcc, dchs1a, dchs1b, dck, dclk1a, dclk1b, dclk2b, dclre1a, dclre1b, dcp1b, dcps, dctn1b, dctn4, dcun1d1, ddah1, ddhd1a, ddhd1b, ddi2, ddias (PMID 39786591)
- ddr1, ddr2a, ddr2l, ddx19b, ddx20, ddx3xa, ddx3xb, ddx4, ddx42, ddx5, ddx51, ddx56, ddx61, deaf1, decr1, decr2, dedd, def8, dek, dennd11, dennd1a, dennd3a, dennd4a, dennd4c, dennd5a, dennd5b, dennd6a, deptor, derl1, desi1b, dffb, dgat1a, dgat2, dgcr8, dgkaa, dgkab, dgke, dgki, dhcr24, dhrs11a, dhrs12, dhrs13a.3, dhrs7b, dhrsx, dhx33, dhx36, dhx9, diaph2, dicer1, dido1, dip2a, dip2ca, dipk1aa, dipk2ab, dis3l2, disp1, disp2, dlc1, dlg1a, dlg1b, dlg3, dlg5b.1, dlgap2a, dlk2, dlx2a, dlx5a, dmac2l, dmbx1a, dmbx1b, dmd, dmrt2a, dmtf1, dmtn, dnaaf19, dnaaf3l, dnaaf5, dnaaf9, dnah1, dnah2, dnah6, dnah7, dnah9l, dnai1.2, dnai4, dnai7, dnaja1, dnaja2a, dnajb11, dnajb1a, dnajb4, dnajb5, dnajb9a, dnajc16, dnajc27, dnajc3b, dnajc5aa, dnajc5b, dnajc5gb, dnajc6, dnajc9, dnase1l1, dnase1l4.2, dnm2a, dnmt1, dnmt3bb.2, dnmt3bb.3, doc2b, dock10, dock4b, dock7, dock9b, dok1b, dok4, dolk, dop1b, dpf2, dpf2l, dph7, dpp4, dpp9, dpy19l3, dpysl2a, dpysl2b, dpysl3, dpysl4, dpysl5b, drd2b, dsc2l, dscaml1, dsg2.1, dspa, dtna, dtwd2, dtx2, dtx4b, duox, dusp1, dusp14, dusp16, dusp19b, dusp3a, dusp5, dusp8a, dvl1a, dvl3b, dync1i2a, dync1li1, dync1li2, dynll2a, dyrk1ab (PMID 39786591)
- dyrk1b, dyrk2, dyrk3, dysf, dytn, e2f3, e2f5, e2f7, e4f1, ebf1a, ebf1b, ebf3a, ebpl, ece1, ecel1, echdc3, eci2, ecpas, ecsit, eda, edc3, edc4, edem1, ednraa, ednrab, edrf1, eef1a1b, eef1a1l1, eef2a.1, eef2a.2, eef2k, eeig1a, eepd1, efcab7, efcc1, efemp2b, efhd1, efl1, efna1a, efna2a, efna3a, efna3b, efna5b, efnb1, efnb2a, efnb3b, efr3a, efr3ba, efs, egfra, egln1a, egln2, egr1, egr3, ehbp1, ehbp1l1b, ehd2b, ehmt1b, ei24, eif1, eif2ak3, eif2s1a, eif4a1a, eif4e3, eif4eb, eif4ebp3, eif4g1a, eif4g2a, eif4g2b, eif4g3a, eif4g3b, ela2, elapor1, elavl1a, elavl1b, elf1, elf2a, elf2b, elfn1b, elk1, ell2, elmo2, elmod1, eloal, elovl2, elovl6l, elovl7a, elovl8b, elp1, emc1, emc3, emilin2a, eml1, eml4, eml5, eml6, emp2, emp3a, emsy, emx2, en2b, enah, enc1, klhl25, eno4, enpp1, enpp2, enpp5, ensaa, ensab, entpd2a.2, entpd8, ep300b, ep400, epas1b, epb41l4b, epb41l5, epc1a, epc1b, epcam, epg5, epha2b, epha3, epha4a, epha4l, unm_sa34860, epha7, ephb2a, ephb2b, ephx1, ephx2, epn1b, epn2, eps15, eps15l1a, eps8l1a, eps8l2, erap2, erbb3a, erbb3b, erbb4b, erbin, ercc4, ercc6, ercc6l2, erf, erfl3, erg, erg28, ergic2 (PMID 39786591)
- erlin1, ero1a, ero1b, esco1, espn, espnla, espnlb, esrp1, esrp2, esrrb, esrrga, esrrgb, esyt1a, esyt1b, esyt2b, esyt3, etf1b, ethe1, etnk1, etnk2, etv1, eva1ab, eva1bb, evx1, evx2, exd3, exoc6, exoc6b, exosc1, exosc10, ext1a, extl3, eya1, eya3, eya4, ezh1, ezra, ezrb, f11r.2, f2r, f2rl1.1, f2rl1.2, f3a, f9b, fa2h, faah, faap100, faap24, fabp10b, fads2, fads6, faim2a, faima, fam107b, fam110a, fam110b, fam110d, fam111a.2, fam117ba, siral1, fam120c, fam131aa, fam131bb, fam131c, fam135a, fam13b, fam149b1, fam161a, fam163ba, fam167aa, fam167b, fam171a1, fam171a2a, fam171a2b, fam177a1a, fam184aa, fam193b, fam20b, fam217ba, fam217bb, fam219aa, fam222aa, fam222ba, fam228a, fam43a, fam43b, fam76b, sack1c, sack1e, sack1fb, sack1hb, fam8a1a, fam8a1b, fam91a1, fance, far1, farp1, farp2, fastkd1, fat1a, fat4, faxcb, fbln1, fbn3, fbrs, fbrsl1, fbxl14b, fbxl16, fbxl18, fbxl3l, fbxl8, fbxo11a, fbxo11b, fbh1, fbxo21, fbxo22, fbxo25, fbxo28, fbxo32, fbxo33, fbxo34, fbxo38, fbxo4, fbxo40.1, fbxo45, fbxo46, fbxo7, fbxw2, fbxw5, fbxw7, fcho1, fdft1, fdps, fev, fez2b, fezf1, fezf2, fgd4a, fgf12b, fgf13a, fgf13b, fgf18b, fgf24, fgf3, fgf4, fgf6a, fgf8b, fgfbp2a, fgfbp3, fgfr1b (PMID 39786591)
- fgfr3, fgfr4, fgfrl1a, fgfrl1b, fgl2a, fhad1, fhdc4, fhip1ab, fhip1b, fhip2a, fhl3a, fhod1, fhod3a, fign, fignl2, firrm, fitm1, fkbp10a, fkbp15b, fkbp1b, fkbp5, flii, flnbb, flnca, flncb, flot1a, flot2a, flrt1b, flrt2, flrt3, flvcr1, flvcr2b, fmnl1a, fmnl2b, fmnl3, fmr1, fnbp1l, fnbp4, fndc1, fndc3a, fndc3ba, fndc3bb, fndc5b, fnip2, fosab, foxc1a, foxc1b, foxd2, foxe1, foxf2b, foxg1d, foxi3b, foxl1, foxl2b, foxn2a, foxn2b, foxo1a, foxo3a, foxo3b, foxo6a, foxo6b, foxp1a, foxp2, foxp4, fpgt, fras1, frem1a, frem1b, frem2b, frem3, frk, frmd4a, frmd4ba, frmd4bb, frmd5a, frmd6, frmd7, frmd8, frmpd1b, frmpd3, frya, fryb, fryl, fsbp, fscn1a, fsd1, fsd1l, fstl5, fth1b, fto, ftr02, ftr23, ftr24, ftr51, ftr56, ftr97, fubp1, fubp3, furinb, fus, fut8b, fut9b.3, fut9b.6, fut9d, fyco1a, fynb, fzd10, fzd3a, fzd3b, fzd4, fzd5, fzd7b, fzd8b, fzd9a, fzd9b, g2e3, g3bp2a, g6pc1a.1, g6pd, gaa2, gab1, gabbr2, gabra5, gabrb1, gabrb3, gabrr2b, gad1a, gad1b, gadd45ba, gak, gal3st1b, gal3st4, galnt1, galnt14, galnt16, galnt2, galnt6, galnt7, galnt8b.1, galnt8b.2, galnt9, galr2b, gan, gapvd1, garnl3, gas1a, gas1b, gas2b, gas2l1, gas2l3 (PMID 39786591)
- gas7a, gask1a, gata2a, gata3, gatad1, gatm, gb:ai877918, gbf1, gbgt1l3, gbgt1l4, gbgt1l6, gbp2, gbp4, gcc1, gcgrb, gch1, gclm, gcm2, gcnt4a, gcnt4b.2, gcnt7, gdf10a, gdf11, gdf3, gdf6b, gdi1, gdi2, gdpd1, gdpd2, gdpd3a, gdpd4b, gdpd5b, gem, gemin4, get1, gfi1aa, gfpt1, gfpt2, gfra1a, gfra4b, gga3a, ggps1, ggt1b, ggt5a, ghdc, ghrhrb, gid4, gigyf1a, gigyf2, gimapl, git1, git2a, git2b, gja1b, gja5a, gjb3, gjb9a, gjc4a.1, gla, glcea, glg1a, gli1, glipr2l, glis2a, glis2b, glmna, glra2, gls2b, glsa, glt1d1, glt8d1, gltpa, glud1b, gmcl1, gmeb1, gmppab, gmps, gna11a, gna12a, gna13a, gna13b, gna15.1, gnai1, gnai2b, gnai3, gnal, gnao1b, gnaq, gnas, gnat1, gnav1, gnb1l, gnb4a, gnb4b, gnb5b, gne, gng10, gng12a, gng12b, gnl3, gnpat, gnpda2, golga1, golga2, golga3, golim4a, golim4b, golm2, golph3b, golph3l, golt1ba, gon4lb, gorasp1a, got1, gpalpp1, gpam, gpat3, gpatch8, gpbp1l1, gpc1a, gpc1b, gpc2, gpc4, gpd1l, gphna, gphnb, gpm6aa, gpr137bb, gpr146, gpr155b, gpr156, gpr158b, gpr161a, gpr17, gpr173, gpr180, gpr183a, gpr22b, gpr27, gpr3, gpr35.1, gpr37a, gpr61, gpr78a, gprc5ba, gprc5bb, gpsm1b, gpsm2, gpsm2l, gra (PMID 39786591)
- gramd1a, gramd1ba, gramd1bb, gramd1c, gramd4a, grap2b, grb10a, grcc10, grhl1, grhl2a, grhl2b, grhl3, gria1a, gria2b, grid2ipa, grid2ipb, grik1b, grik2, grik6, grin1a, grin2aa, grin2ab, grin2ba, grip2a, grk3, grk4, grk7b, grm1a, grm6a, grnb, grpel2, grtp1a, gse1a, gse1b, gsk3ab, gsk3ba, gspt1l, gstcd, gsx1, gtf2a1, gtf2a1l, gtf2f2a, gtpbp10, gucd1, gucy1a2, gucy2ca, gusb, gvin1l2, gypc, gys1, gzm3.4, h2ax1, h3f3c, haao, habp2, hacd1, hacd2, hacd4, hadhb, hand2, hap1, hapstr1a, hapstr1b, has2, has3, haspin, haus6, hbs1l, hcar1-4, hcfc2, hcls1, hcn1, hcn4l, hcn5, hcst, hdac1, hdac3, hdac4, hdac6, hdac7b, hdac9b, hdhd2, hdhd3, hdlbpa, hdlbpb, heatr5a, hectd1, hectd4, hecw1a, hecw2a, heg1, helt, helz2b, hemgn, hepacama, hephl1a, her4.1, her4.2, her4.3, her4.4, her4.5, herc2, herc3, herc4, hes2.2, hexd, hey1, hfm1, hgs, hgsnat, hhip, hhipl1, hhipl2, hhla2b.2, hic1, hic1l, hic2, hid1a, hif1al2, hint3, hip1, hip1rb, hipk3a, hivep1, hivep2a, hk1, hkdc1, hlfb, hmbox1a, hmbsa, hmcn2, hmga1a, hmga2, hmgb1a, hmgb1b, hmgb3a, hmgcs1, hmgn1a, hmgn1b, hmgn2, hmgn6, hmox2a, hmx2, hmx3a, hnf1bb, hnf4g, hnmt, hnrnpa0a, hnrnpaba, hnrnpabb (PMID 39786591)
- hnrnpd, hnrnpdl, hnrnph1l, hnrnpk, hnrnpl, hnrnpl2, hnrnpm, hnrnpua, hnrnpub, hnrnpul1, hnrpkl, homer1b, homer3b, hoxa10b, hoxa13a, hoxa13b, hoxb10a, hoxb2a, hoxb8b, hoxc11a, hoxc13a, hoxc3a, hoxc4a, hoxc5a, hoxc6b, hoxc8a, hoxd13a, hp1bp3, hpca, hprt1l, hps1, hps4, hpse, hpxa, hrasa, hrasb, hs2st1a, hs3st3l, hs6st1a, hsd17b12b, hsd17b7, hsd3b7, hsf1, hsf4, hspa13, hspa4l, hspa8b, hspb6, hspb8, hspb9, hspb9l, hspg2, htr1ab, htr2cl1, htr4, htra4, htt, hunk, hycc1, iars2, ibtk, icam3, id2b, ide, idh1, ier2b, iffo2a, iffo2b, ifi27.3, ifi35, ifi44a8, ifi44f4, ifit11, ifitm1, ifngr1, ifngr2, ifnlr1, ift70, ift81, iftap, igbp1, igf2b, igf2bp1, igf2bp2a, igfbp2b, igfbp3, igfbp5a, igfbp5b, ighmbp2, igsf10, igsf11, igsf21b, igsf3, igsf8, igsf9b, igsf9ba, ihhb, ikbke, ikbkg, ikzf1, ikzf4, il13ra2, il17rc, il17rd, il1rapl1a, il1rl2, il20ra, il2rgb, il4r.2, il6r, ildr1b, ilf3a, ilf3b, ilk, ilrun, hacl2, impa2, impdh1b, inavab, ing2, ing5a, inhbb, inka1a, ino80, ino80b, ino80da, ino80db, inpp4aa, inpp4ab, inpp5f, inppl1a, inppl1b, insig1, insm1a, insm2, ints2, ints4, ints6, ints6l, ints8, ip6k2a, ip6k2b, ipcef1, ipmka, ipo13a, ippk, iqcc, iqce, iqgap2, iqgap3 (PMID 39786591)
- iqsec1b, iqsec2b, iqsec3a, iqsec3b, irak1, irf1a, irf2a, irf2bpl, irf6, irs2a, irs4a, irs4b, irx2a, irx3a, irx3b, irx4a, irx5a, irx5b, irx6a, isg20l2, isl1a, isl2b, islr2, ist1, itcha, itga3b, itga8, itga9, itgam.1, itgb1a, itgb1b, itgb1b.1, itgb4, itgb6, itgb8, itih2, itih3b.2, itm2cb, itpk1a, itpkb, itpkca, itpr1a, itpr1b, itpr2, itprid2, itsn1, ivns1abpa, jac6, jade1, jag1b, jag2a, jakmip1, jakmip2, jarid2b, jazf1b, jhy, jmjd1cb, jmjd6, josd1, josd2, jph1a, jph3b, jund, jupa, jupb, kalrna, kalrnb, kank1a, kansl1a, kansl1b, kat2a, kat5a, kat5b, kat6a, kat7a, katnal1, kazna, kaznb, kbtbd12, kbtbd3, kbtbd7, kcna1a, kcna2b, kcna7, kcnc1b, kcnc4, kcnd2, kcnh3, kcnh6a, kcnh8, kcnj11, kcnj13, kcnj1a.2, kcnj1a.3, kcnj1a.4, kcnj1a.5, kcnj1a.6, kcnj1b, kcnj2a, kcnj3a, kcnj9, kcnk13a, kcnk15, kcnk5b, kcnma1a, kcnq1.1, kcnq5a, kcnq5b, kcnt2a, kcp, kctd12.1, kctd13, kctd15a, kctd17, kctd3, kctd5b, kctd6a, kctd7, kctd9a, kctd9b, kdf1a, kdm2aa, kdm2ab, kdm2ba, kdm2bb, kdm3b, kdm4b, kdm4c, kdm5ba, kdm5bb, kdm5c, kdm6a, kdm6ba, kdm7aa, kdr, kdsr, kel, khdrbs2, khk, khnyn, kiaa0319l, kiaa0513, kiaa1958, kif11, kif13a, kif13bb, kif16ba, kif19, kif1ab, kif1b (PMID 39786591)
- kif26ab, kif26ba, kif3ca, kif5ab, kif5ba, kif5c, kif7, kifap3b, kifc3, kiss1, kitb, kitlga, kiz, klb, klc1a, klc3, klf15, klf17, klf2b, klf3, klf5a, klf6a, klf6b, klf9, klhdc10, klhdc8a, klhl11, klhl13, klhl15, klhl17, klhl18, klhl21, klhl22, klhl23, klhl24a, klhl26, klhl3, klhl30, klhl38a, klhl4, klhl41a, klhl42, klhl43, kmo, kmt2a, kmt2ba, kmt2ca, kmt2cb, kmt2e, kmt5b, kmt5c, knl1, kpna1, kpna3, kpna4, kpna5, kpna6, krcp, krt5, krt98, ksr1a, kyat1, kyat3.2, kynu, l1cama, l1camb, l3mbtl3, lama1, lama5, lamb1a, lamb1b, lamb2, lamb4, lamc1, lamc2, lamc3, lamtor1, laptm4b, larp1b, larp4aa, larp4ab, larp4b, larp7, lasp1, lats1, lats2, layna, laynb, lbr, lbx2, lcat, lcmt1, lcmt2, lcn15, ldah, ldb1a, ldb1b, ldb2b, ldlrad3, ldlrad4a, lef1, lemd3, letm1, letm2, lgals2b, lgi1b, lgi2a, lgi2b, lgmn, lgr6, lhfpl3, lhfpl4a, lhfpl7, lhx1a, lhx2b, lhx9, lig3, lig4, lim2.2, limch1a, limch1b, limd2, limk2, lin28aa, lin7a, lin9, lingo3a, lingo4b, lipea, lipg, lipia, llgl1, llgl2, lman2lb, lmbrd2a, lmnb1, lmnb2, lmo3, lmo7a, lmod2b, lmod3, lmtk3, lmx1ba, lnx2b, lonrf4, loxhd1b, loxl2b, loxl3b, loxl4, loxl5b (PMID 39786591)
- lpar1, lpar3, lpar6b, lpcat3, lpgat1, lpin1a, lpin1b, lpin2, lpxn, lratd1, lrch3, lrfn1, lrif1, lrig2, lrmda, lrp11, lrp12, lrp1aa, lrp1ab, lrp6, lrrc17, lrrc28, lrrc32, lrrc34, lrrc3ca, lrrc4.1, lrrc4ba, lrrc4ca, lrrc4cb, lrrc57, lrrc58b, lrrc61, lrrc7, lrrc75a, lrrc75ba, lrrc8aa, lrrc8c, lrrc8da, lrrcc1, lrrfip1b, lrrk2, lrrn3b, lrrtm2, lrrtm4l1, lrsam1, lrtm2a, lsm12a, lsm14aa, lsm14ab, lsp1b, lsr, ltbp3, ltn1, luzp2, ly6pge, ly75, lyn, lypd6, lypd6b, lypla2, lyrm5a, lysmd1, lysmd4, lyst, lztfl1, lztr1, lzts1, lzts2a, lzts2b, m6pr, mab21l1, macc1, macf1a, maco1a, maco1b, mad1l1, madd, maea, maf1a, mafa, mafaa, mafba, maff, mag, magi1a, magi1b, magi3a, mala.2, malt1, malt2, mamdc2b, maml1, maml3, man1a1, man1a2, man1b1b, man2a1, map10, map1lc3a, map1lc3b, map1lc3c, map1sa, map1sb, map2k2a, map2k5, map2k7, map3k1, map3k12, map3k14b, map3k20a, map3k21, map3k22, map3k3, map3k5, map3k7, map3k8, map3k9, map4k1, map4k3b, map4k5, map4l, map7b, map7d1a, map7d2a, map7d3, mapda, mapk1, mapk10, mapk11, mapk13, mapk14a, mapk3, mapk4, mapk8b, mapk9, mapkbp1, mapre1b, mapre3a, mapre3b, mapta, marchf2, marchf5, marcksa, marcksb, marco, mark2b, mark3a, mark3b, mark4b, mars2 (PMID 39786591)
- marveld2a, marveld2l, masp2, mast2, mast3a, mast3b, mavs, max, mb21d2, mbd1b, mbd3b, mbd6, mblac2, mbnl2, mboat7, mbtd1, mc5ra, mcama, mcat, mcc, mcf2la, mcm6, mcoln3a, mcph1, mcrip1, mctp1b, mdfi, me2, mecom, mecr, med1, med12, med13a, med13b, med30, mef2cb, mef2d, megf10, megf11, meis1b, meis2a, meis2b, meox2a, mep1a.2, mertka, met, metrn, mettl21a, mettl25, mfap3l, mfap4.8, mffb, mfhas1, mfn2, mfsd11, mfsd13al, mfsd2ab, mfsd2al1, mfsd2b, mfsd6b, mfsd6l, mfsd8, mgat3b, mgll, mgst1.1, mhc1lia, mhc1uma, mhc1zea, mhc2d4b, mia3, mib1, mib2, mibp, mical3a, micall1b.2, micall2b, micu2, micu3a, micu3b, mid2, mideasa, midn, mief2, mier1a, mier1b, mier2, mier3a, mier3b, mif4gdb, mindy3, mindy4, minpp1a, minpp1b, miox, mir124-5, mir133c, mis18bp1, mkln1, mknk2a, mknk2b, mkrn1, mkrn4, mkxb, mlf2, mlip, mllt10, mllt1a, mllt1b, mlphb, mlst8, mlx, mmd, mmp11a, mmp11b, mmp15a, mmp16b, mmp2, mms19, mn1a, mn1b, mns1, mnta, mntb, mnx2b, mob1ba, mob2a, mocos, mocs1, mogat2, mogs, mon1bb, morc2, morc3a, morn2, morn3, morn4, mov10b.1, moxd1, mpeg1.1, mpg, mphosph10, mpp2a, mpp3b, mpp4a, mpp7a, mpped2, mpped2a, mpz, mpzl1l, mrap2a (PMID 39786591)
- mrasb, mre11a, mroh1, mrpl40, mrpl43, mrtfba, mrtfbb, msi1a, msi1b, msl1b, msl2a, msrab, msrb2, mst1ra, mst1rb, msx2a, msx3, mta2, mtcl2, mtcl3b, mterf1, mterf2, mterf3, mtfr1, mtfr1l, mtg1, mthfd2l, mthfr, mtif2, mtm1, mtmr10, mtmr1a, mtmr3, mtmr8, mtor, mtpap, mtpn, mtss1, mtss1la, mttp, mtus2a, mtx1a, muc5.1, muc5.2, muc5f, mul1, mul2, mul3, mvk, mxc, mxd4, mxg, myadmb, myb, mybl1, mybl2a, mybpc1, mybpc2a, mycn, myf5, myh9b, myhb, myhz1.1, myhz1.3, myl1, myl9b, mylipb, mylk3, mylk4a, mylk4b, mynn, myo10, myo10l3, myo15aa, myo16, myo18ab, myo1ea, myo1eb, myo1ha, myo5b, myo5c, myo6a, myo6b, myo7aa, myo7ba, myo9aa, myo9ab, myo9b, myofl, myog, myom1b, myorg, myrf, myripa, myt1a, myt1b, myzap, n4bp3, naa15b, naa25, naa30, nabp1a, nacad, nacc1a, naglu, nalcn, nalf1a, nampt1, nampt2, nanos1, nansb, nap1l1, nap1l4b, napba, napepld, napga, napgb, ciao3, nat14, nat16, nav1a, nav2a, nav3, nbas, nbeaa, nbeal1, nbn, nbr1b, ncalda, ncaldb, ncam1a, ncam3, ncapg, ncaph2, ncbp3, nck2a, nck2b, nckap5l, nucleolin, ncoa1, ncoa2, ncoa4, ncoa5, ncoa7a, ncor1, ncor2, ncs1a, ndc80, nde1, ndel1b (PMID 39786591)
- ndfip1, ndfip1l, ndfip2, ndp, ndrg1a, ndrg1b, ndrg4, ndufs8b, neb, nectin3b, nectin4a, nectin4b, nedd4l, negr1, nek1, nek10, nek4, nemp1, neo1a, net1, neto1l, neurl2, neurl4, neurod1, neurod4, nexmifb, nfatc1, nfatc3b, nfe2, nfe2l3, nfil3-5, nfil3-6, nfkb1, nfkb2, ngef, ngfa, ngs, nherf4a, nhsb, nhsl1a, nhsl1b, nhsl2, nhsl3, niban1a, niban2a, niban2b, nim1ka, nin, ninj1, nipal3, nipal4, nipbla, nipblb, nisch, nit1, nkd1, nkd2b, nkx2-3, nkx2-5, nkx6-3, nle1, nlgn2a, nlgn2b, nlgn3a, nlgn4xa, nlgn4xb, nlk2, nlrc3l, nlrc3l1, nlrc5, nlrp12l, nlrp3, nme9, nmrk1, nmt1a, nmt2, nnt, nocta, nog2, nol6, nol8, nomo, nos1apb, notch1a, notch1b, notch2, notch3, notum1b, nova1, nova2, noxa1, npas4l, npat, npc1, npc2.2, npdc1a, npepps, nphp1, nphs1, npm1a, npnta, npr1a, nprl2, npsn, nptnb, nptx1l, nr0b2a, nr1d2a, nr1d2b, nr1h3, nr1i2, nr2c2, nr2e3, nr2f1a, nr2f1b, nr2f2, nr2f5, nr2f6a, nr3c1, nr4a2b, nr4a3, nrarpa, nrarpb, nras, nrbp1, nrbp2a, nrcama, nrd1a, nrf1, nrg1, nrg2b, nrg3b, nrip1a, nrip1b, nrm, nrn1b, nrp1a, nrp1b, nrp2a, nrp2b, nrros, nrxn1a, nrxn2a, nrxn3a, nsd3, nsmaf, nsmce1, nsmfa, nsmfb, nsun6 (PMID 39786591)
- nt5c1bb, nt5c2a, nt5c2l1, nt5dc1, nt5dc2, ntaq1, ntf3, ntn5, ntrk3a, ntrk3b, nuak1a, nuak1b, nubp1, nubpl, nucb1, nucb2b, nufip2, numb, numbl, nup155, nup210, nup214, nup50, nup98, nxph1, nxph2b, nyap1, nyap2a, nyap2b, oard1, oat, oaz1b, obi1, ocrl, odf2b, oga, ogal, ogdha, ogfod1, ogfod3, ogfr2, ogfrl1, ogg1, olfml2a, olfml2bb, olfml3a, olig2, olig3, onecut3a, onecutl, opa1, opa3, opn3, opn4xb, opn6b, opn7c, opn8b, optn, orai1b, orc3, ormdl1, osbpl11, osbpl2b, osbpl3a, osbpl3b, osbpl5, osbpl7, osbpl9, oscp1b, osgn1, osr1, ostf1, ostm1, otog, otogl, otud5a, otud7a, otx1, otx2b, otx5, ovol1a, ovol1b, p2ry11, p3h2, p3h4, p4ha1a, p4ha1b, p4htma, p4htmb, pabir2, pacs1a, pacs2, pacsin1a, pacsin1b, pak2a, pak4, pak6, palb2, palm1b, palm3, pals1a, pals1b, pam, pank1a, pank1b, pank2, panx2, paplnb, pappa2, papss1, paqr3a, paqr5a, paqr5b, paqr6, pard6a, pard6b, parga, pargl, parlb, parm1, parp10, parp14rs1, parp14rs4, parp2, parp6a, parp8, parp9, parvaa, parvg, patj, patz1, pax10, pax2b, pax6a, pax6b, pax7b, pbk, pbrm1l, pbx4, pcbp4, pcdh10b, pcdh11, pcdh15a, pcdh15b, pcdh17, pcdh18a, pcdh18b, pcdh19, pcdh1b, pcdh1g2 (PMID 39786591)

Compound: Rotenone (MeSH D012402)
